Regulator: RORA (RAR related orphan receptor A)
Species: Homo sapiens
Database: CollecTRI2
Regulator class: DNA-binding transcription factor
Content: signed links from curated resources and from text mining of abstracts (ExTRI2); counts in brackets are statements of an increase or a decrease

Activated targets (99):
- AFP (alpha fetoprotein): ExTRI2, GEREDB; PMID 12379144, 11058961
- ALOX15 (arachidonate 15-lipoxygenase): ExTRI2; PMID 30855276
- ALPP (alkaline phosphatase, placental): ExTRI2 (2 up, 0 down); PMID 33669807
- ANGPTL4 (angiopoietin like 4): ExTRI2; PMID 31434807
- APOA1 (apolipoprotein A1): ExTRI2 (2 up, 0 down); PMID 9278389, 15781255, 14751813
- APOA5 (apolipoprotein A5): ExTRI2, TRRUST (3 up, 0 down); PMID 16448983, 15790933, 15781255
- APOC3 (apolipoprotein C3): ExTRI2, GEREDB (2 up, 0 down); PMID 15781255, 11053433, 14751813
- ARG1 (arginase 1): ExTRI2; PMID 27788394
- ARR3 (arrestin 3): ExTRI2; PMID 19014374
- ATP6V0D2 (ATPase H+ transporting V0 subunit d2): ExTRI2; PMID 34558854
- ATP6V1G1 (ATPase H+ transporting V1 subunit G1): ExTRI2; PMID 34558854
- BAX (BCL2 associated X, apoptosis regulator): ExTRI2; PMID 38100948
- BCR (BCR activator of RhoGEF and GTPase): ExTRI2; PMID 22561605
- BGLAP (bone gamma-carboxyglutamate protein): ExTRI2 (2 up, 0 down); PMID 10900268, 31152825
- BHLHE40 (basic helix-loop-helix family member e40): NTNU Curated; PMID 22244086
- BHLHE41 (basic helix-loop-helix family member e41): NTNU Curated; PMID 22244086
- BMAL1 (basic helix-loop-helix ARNT like 1): ExTRI2, SIGNOR, GEREDB (23 up, 1 down); PMID 24737872, 20817722, 15821743, 15312651, 34708230, 18418469, 20211758, 25544291 and 18 more
- BMP2 (bone morphogenetic protein 2): ExTRI2 (2 up, 0 down); PMID 31152825
- BNIP3 (BCL2 interacting protein 3): ExTRI2; PMID 29167529
- CAV3 (caveolin 3): ExTRI2, SIGNOR (3 up, 0 down); PMID 15199055, 34756888
- CCL5 (C-C motif chemokine ligand 5): ExTRI2; PMID 31805036
- CDH1 (cadherin 1): ExTRI2; PMID 31867273
- CLDND1 (claudin domain containing 1): ExTRI2 (5 up, 0 down); PMID 28130419
- CPT1B (carnitine palmitoyltransferase 1B): ExTRI2, SIGNOR (2 up, 0 down); PMID 15199055
- CRMP1 (collapsin response mediator protein 1): ExTRI2; PMID 29167529
- CS (citrate synthase): ExTRI2; PMID 22485150
- CXCL10 (C-X-C motif chemokine ligand 10): ExTRI2; PMID 31805036
- CXCL3 (C-X-C motif chemokine ligand 3): ExTRI2; PMID 15778248
- CYP19A1 (cytochrome P450 family 19 subfamily A member 1): ExTRI2, HTRI, GEREDB (6 up, 1 down); PMID 19439415, 27925372, 21359227, 23697635, 23350395, 37500636, 26056561, 24119295 and 2 more
- CYP2B6 (cytochrome P450 family 2 subfamily B member 6): ExTRI2 (5 up, 0 down); PMID 31924695
- CYP2C19 (cytochrome P450 family 2 subfamily C member 19): ExTRI2; PMID 19164466
- CYP2C8 (cytochrome P450 family 2 subfamily C member 8): ExTRI2, GEREDB (4 up, 0 down); PMID 19164466
- CYP39A1 (cytochrome P450 family 39 subfamily A member 1): ExTRI2 (3 up, 0 down); PMID 32392803
- CYP7B1 (cytochrome P450 family 7 subfamily B member 1): ExTRI2, GEREDB (6 up, 0 down); PMID 18535165, 18055760, 26564717
- CYP8B1 (cytochrome P450 family 8 subfamily B member 1): ExTRI2, NTNU Curated (4 up, 0 down); PMID 24226095, 26564717, 27493455
- DDIT3 (DNA damage inducible transcript 3): ExTRI2 (2 up, 0 down); PMID 30399586
- DLX5 (distal-less homeobox 5): ExTRI2; PMID 31152825
- DMP1 (dentin matrix acidic phosphoprotein 1): ExTRI2, GEREDB (2 up, 0 down); PMID 20185965
- DRD3 (dopamine receptor D3): ExTRI2, NTNU Curated (2 up, 0 down); PMID 23429911
- ENO1 (enolase 1): ExTRI2; PMID 27049729, 35504868
- EPO (erythropoietin): ExTRI2, HTRI; PMID 7891708, 29156787
- FGB (fibrinogen beta chain): ExTRI2; PMID 15941850
- FGF21 (fibroblast growth factor 21): ExTRI2, GEREDB, NTNU Curated (6 up, 2 down); PMID 20332535, 23073827, 30399586, 20735016
- FLG (filaggrin): ExTRI2 (3 up, 0 down); PMID 23063684
- FOXN1 (forkhead box N1): ExTRI2 (2 up, 0 down); PMID 23922987
- G6PC1 (glucose-6-phosphatase catalytic subunit 1): ExTRI2 (5 up, 2 down); PMID 21090593, 19887649, 21818335, 19039140, 26455881, 26970301, 27493455, 26556724 and 4 more
- GOT1 (glutamic-oxaloacetic transaminase 1): ExTRI2, GEREDB (2 up, 0 down); PMID 17545671
- GPX1 (glutathione peroxidase 1): ExTRI2 (2 up, 0 down); PMID 24597775, 16539693
- IBSP (integrin binding sialoprotein): ExTRI2, GEREDB (1 up, 1 down); PMID 10900268, 20185965, 35729522, 11268365
- IGF1 (insulin like growth factor 1): ExTRI2; PMID 34038245
- IL10 (interleukin 10): ExTRI2; PMID 26359987
- IL13 (interleukin 13): ExTRI2; PMID 32117319
- IL17A (interleukin 17A): ExTRI2, CytReg, GEREDB (10 up, 3 down); PMID 25583575, 18164222, 18825747, 19494286, 28338984, 28229025, 28763457, 27693422 and 4 more
- IL21 (interleukin 21): CytReg; PMID 18164222
- IL22 (interleukin 22): ExTRI2, CytReg (2 up, 0 down); PMID 18164222, 34556884
- ITPR1 (inositol 1,4,5-trisphosphate receptor type 1): ExTRI2, SIGNOR (2 up, 0 down); PMID 19381306, 23697635
- JUN (Jun proto-oncogene, AP-1 transcription factor subunit): ExTRI2; PMID 25003192
- LAMB1 (laminin subunit beta 1): ExTRI2, GEREDB (3 up, 0 down); PMID 8645318
- LMO1 (LIM domain only 1): ExTRI2; PMID 35414788
- MIR122 (microRNA 122): ExTRI2 (5 up, 0 down); PMID 32450149
- MIR223 (microRNA 223): ExTRI2; PMID 34650640
- MUL1 (mitochondrial E3 ubiquitin protein ligase 1): ExTRI2; PMID 26203915
- MYC (MYC proto-oncogene, bHLH transcription factor): ExTRI2 (2 up, 0 down); PMID 36316442, 31867273
- NEDD4 (NEDD4 E3 ubiquitin protein ligase): ExTRI2; PMID 36316442
- NLGN1 (neuroligin 1): ExTRI2, SIGNOR (2 up, 0 down); PMID 28608249, 23697635
- NPAS2 (neuronal PAS domain protein 2): ExTRI2, SIGNOR (3 up, 0 down); PMID 20817722, 24196956
- NR1D1 (nuclear receptor subfamily 1 group D member 1): ExTRI2, HTRI, TRRUST, NTNU Curated, DoRothEA_A (5 up, 0 down); PMID 12377782, 22024429, 12114512, 20300063, 21818335
- NTRK2 (neurotrophic receptor tyrosine kinase 2): ExTRI2, SIGNOR (2 up, 0 down); PMID 28608249, 23697635
- OPN1MW (opsin 1, medium wave sensitive): ExTRI2, GEREDB; PMID 19014374
- OPN1SW (opsin 1, short wave sensitive): ExTRI2 (2 up, 0 down); PMID 19014374
- OTC (ornithine transcarbamylase): ExTRI2; PMID 33957483
- PCK2 (phosphoenolpyruvate carboxykinase 2, mitochondrial): ExTRI2 (2 up, 0 down); PMID 26383638
- PCP2 (Purkinje cell protein 2): ExTRI2, TFactS, SIGNOR (4 up, 0 down); PMID 20100814, 19381306, 17215137, 9224660
- PCP4 (Purkinje cell protein 4): SIGNOR (2 up, 0 down); PMID 19381306
- PFKFB3 (6-phosphofructo-2-kinase/fructose-2,6-biphosphatase 3): ExTRI2; PMID 27049729, 38184549
- PITX1 (paired like homeodomain 1): ExTRI2; PMID 38177186
- PNPLA3 (patatin like domain 3, 1-acylglycerol-3-phosphate O-acyltransferase): ExTRI2 (3 up, 0 down); PMID 33347955
- PRKAA1 (protein kinase AMP-activated catalytic subunit alpha 1): ExTRI2 (3 up, 0 down); PMID 25017905
- PTGS2 (prostaglandin-endoperoxide synthase 2): NTNU Curated; PMID 11252722
- RETNLB (resistin like beta): ExTRI2; PMID 27788394
- ROCK2 (Rho associated coiled-coil containing protein kinase 2): ExTRI2; PMID 23172836, 26935878
- RORC (RAR related orphan receptor C): ExTRI2; PMID 36243007
- RUNX2 (RUNX family transcription factor 2): ExTRI2 (2 up, 0 down); PMID 31152825
- SEMA3A (semaphorin 3A): ExTRI2; PMID 25896270
- SEMA3F (semaphorin 3F): ExTRI2 (3 up, 0 down); PMID 22350413, 28052040
- SLC1A6 (solute carrier family 1 member 6): SIGNOR (2 up, 0 down); PMID 19381306
- SOD2 (superoxide dismutase 2): ExTRI2 (4 up, 0 down); PMID 24597775, 30958896
- SOX17 (SRY-box transcription factor 17): ExTRI2; PMID 37066790
- SPARC (secreted protein acidic and cysteine rich): ExTRI2; PMID 21818335
- STAT3 (signal transducer and activator of transcription 3): ExTRI2 (2 up, 2 down); PMID 36698281, 31409825, 34584074
- STK11 (serine/threonine kinase 11): ExTRI2; PMID 22183856
- SULT1E1 (sulfotransferase family 1E member 1): ExTRI2 (5 up, 1 down); PMID 34157297, 30025153, 32686824, 32798464, 31924695
- SULT2A1 (sulfotransferase family 2A member 1): ExTRI2 (2 up, 0 down); PMID 23211525
- TNFRSF25 (TNF receptor superfamily member 25): ExTRI2; PMID 29500225
- TNFSF15 (TNF superfamily member 15): ExTRI2; PMID 29500225
- TP53 (tumor protein p53): ExTRI2 (2 up, 0 down); PMID 30293994, 25017905, 35509068, 35381145
- TUBA1B (tubulin alpha 1b): ExTRI2, TRRUST, DoRothEA_A; PMID 23029400
- VDR (vitamin D receptor): ExTRI2; PMID 20974859
- VEGFA (vascular endothelial growth factor A): ExTRI2; PMID 27049729

Repressed targets (53):
- SNAI1 (snail family transcriptional repressor 1): ExTRI2 (0 up, 4 down); PMID 31867273, 35605663
- UCP1 (uncoupling protein 1): ExTRI2 (1 up, 3 down); PMID 33252251, 25424999, 29673115
- TCF7L2 (transcription factor 7 like 2): ExTRI2; PMID 31867273
- PLIN2 (perilipin 2): ExTRI2; PMID 21540300
- FASN (fatty acid synthase): ExTRI2, NTNU Curated (1 up, 1 down); PMID 22183856
- EIF4A3 (eukaryotic translation initiation factor 4A3): ExTRI2; PMID 34408982
- NCEH1 (neutral cholesterol ester hydrolase 1): ExTRI2 (3 up, 1 down); PMID 32321446
- SEMA3E (semaphorin 3E): ExTRI2 (0 up, 2 down); PMID 28646017
- E2F7 (E2F transcription factor 7): ExTRI2 (0 up, 2 down); PMID 34894722
- IL17F (interleukin 17F): ExTRI2, CytReg (1 up, 1 down); PMID 18164222, 28763457
- E2F8 (E2F transcription factor 8): ExTRI2 (0 up, 2 down); PMID 34894722
- CEBPA (CCAAT enhancer binding protein alpha): ExTRI2, GEREDB (0 up, 2 down); PMID 19324970
- IL33 (interleukin 33): ExTRI2 (0 up, 3 down); PMID 37904695
- OXT (oxytocin/neurophysin I prepropeptide): ExTRI2, TFactS, GEREDB (5 up, 1 down); PMID 20100814, 10601979, 35370982
- SOCS3 (suppressor of cytokine signaling 3): ExTRI2; PMID 26243880
- SULT1B1 (sulfotransferase family 1B member 1): ExTRI2; PMID 21540300
- KDR (kinase insert domain receptor): ExTRI2 (0 up, 2 down); PMID 36626253
- SHH (sonic hedgehog signaling molecule): ExTRI2, SIGNOR (2 up, 1 down); PMID 19381306, 14687547
- VIM (vimentin): ExTRI2; PMID 31867273
- NPSR1 (neuropeptide S receptor 1): ExTRI2, TRRUST (0 up, 2 down); PMID 23565190
- PPARG (peroxisome proliferator activated receptor gamma): ExTRI2, GEREDB, NTNU Curated (1 up, 4 down); PMID 19324970, 11554739, 28757615
- CIDEA (cell death inducing DFFA like effector a): ExTRI2; PMID 21540300
- COL1A1 (collagen type I alpha 1 chain): ExTRI2; PMID 26308880
- S100A9 (S100 calcium binding protein A9): ExTRI2; PMID 33664254
- IL6 (interleukin 6): ExTRI2 (2 up, 7 down); PMID 30387679, 19955433, 1804324, 34584074, 15778248, 31071300, 15322153
- CYP2E1 (cytochrome P450 family 2 subfamily E member 1): ExTRI2 (0 up, 4 down); PMID 26464440
- YAP1 (Yes1 associated transcriptional regulator): ExTRI2; PMID 34366712
- ACAN (aggrecan): ExTRI2; PMID 34584074
- MTOR (mechanistic target of rapamycin kinase): ExTRI2 (0 up, 2 down); PMID 25017905
- CTNNB1 (catenin beta 1): ExTRI2 (0 up, 2 down); PMID 30093563, 31109112
- LCN2 (lipocalin 2): ExTRI2; PMID 31409825
- HIF1A (hypoxia inducible factor 1 subunit alpha): ExTRI2, GEREDB (6 up, 2 down); PMID 18658046, 27049729, 21976517, 35504868
- GRIA1 (glutamate ionotropic receptor AMPA type subunit 1): GEREDB; PMID 8230318
- ID2 (inhibitor of DNA binding 2): ExTRI2; PMID 33432227, 36050414
- NFIL3 (nuclear factor, interleukin 3 regulated): ExTRI2; PMID 20300063, 33432227
- ICAM1 (intercellular adhesion molecule 1): GEREDB; PMID 14741380
- HNF4A (hepatocyte nuclear factor 4 alpha): ExTRI2; PMID 32686824
- IL1B (interleukin 1 beta): ExTRI2 (1 up, 3 down); PMID 24597775, 1804324, 15778248, 31071300
- CCL2 (C-C motif chemokine ligand 2): ExTRI2; PMID 31071300
- IFNG (interferon gamma): ExTRI2; PMID 15322153
- SREBF1 (sterol regulatory element binding transcription factor 1): ExTRI2, NTNU Curated; PMID 18441015, 22183856
- PLIN1 (perilipin 1): ExTRI2, NTNU Curated (0 up, 5 down); PMID 19324970
- NUP62 (nucleoporin 62): ExTRI2; PMID 35509068
- VCAM1 (vascular cell adhesion molecule 1): GEREDB; PMID 14741380
- NR1H3 (nuclear receptor subfamily 1 group H member 3): ExTRI2, GEREDB (0 up, 6 down); PMID 18055760, 22183856, 26564717
- ALOX5 (arachidonate 5-lipoxygenase): ExTRI2 (1 up, 3 down); PMID 26308880, 7706239, 15305379, 11268365
- IL4 (interleukin 4): ExTRI2; PMID 29500225
- ITGB4 (integrin subunit beta 4): GEREDB; PMID 12168086
- TNF (tumor necrosis factor): ExTRI2 (0 up, 4 down); PMID 24597775, 36626253, 31071300
- WNT1 (Wnt family member 1): ExTRI2 (0 up, 3 down); PMID 9635911, 31867273
- CEBPB (CCAAT enhancer binding protein beta): ExTRI2; PMID 19324970
- SIRT1 (sirtuin 1): ExTRI2 (0 up, 2 down); PMID 31071300
- PSAP (prosaposin): ExTRI2; PMID 11879571, 9582364, 11085950

Targets with no sign in the literature, given a positive sign by the database's default rules (57):
- ABCA1 (ATP binding cassette subfamily A member 1): ExTRI2; PMID 27925372, 27420620
- ABCG1 (ATP binding cassette subfamily G member 1): ExTRI2; PMID 27420620
- ADCY8 (adenylate cyclase 8): ExTRI2; PMID 29040410
- ADIPOQ (adiponectin, C1Q and collagen domain containing): ExTRI2; PMID 21818335
- AGRP (agouti related neuropeptide): ExTRI2; PMID 21818335
- AKT1 (AKT serine/threonine kinase 1): ExTRI2; PMID 20338882
- ARMS2 (age-related maculopathy susceptibility 2): ExTRI2; PMID 19786043
- CALM2 (calmodulin 2): ExTRI2; PMID 2355223
- CCL20 (C-C motif chemokine ligand 20): ExTRI2; PMID 28763457
- CCR6 (C-C motif chemokine receptor 6): ExTRI2, GEREDB; PMID 19050256, 28763457
- CD28 (CD28 molecule): ExTRI2; PMID 37480751
- CDKN1A (cyclin dependent kinase inhibitor 1A): ExTRI2; PMID 27602774, 28052040, 11268365
- CDKN1B (cyclin dependent kinase inhibitor 1B): ExTRI2; PMID 25017905
- CHUK (component of inhibitor of nuclear factor kappa B kinase complex): ExTRI2; PMID 28238834
- CLOCK (clock circadian regulator): ExTRI2; PMID 37263157
- CSF1R (colony stimulating factor 1 receptor): ExTRI2; PMID 25913741
- DNM1L (dynamin 1L): ExTRI2; PMID 25362032
- E2F1 (E2F transcription factor 1): TRRUST; PMID 24891616
- ENHO (energy homeostasis associated): ExTRI2; PMID 34066943
- ESRRG (estrogen related receptor gamma): ExTRI2; PMID 26464440
- FABP4 (fatty acid binding protein 4): ExTRI2; PMID 20196782
- G6PD (glucose-6-phosphate dehydrogenase): ExTRI2; PMID 38184549
- HMOX1 (heme oxygenase 1): ExTRI2; PMID 28238834
- HSD17B10 (hydroxysteroid 17-beta dehydrogenase 10): ExTRI2; PMID 23697635
- HSPA8 (heat shock protein family A (Hsp70) member 8): ExTRI2; PMID 28238834
- HTRA1 (HtrA serine peptidase 1): ExTRI2; PMID 19786043
- IL23R (interleukin 23 receptor): ExTRI2; PMID 28763457
- IL6ST (interleukin 6 cytokine family signal transducer): ExTRI2; PMID 37480751
- INS (insulin): ExTRI2; PMID 27556492
- INSIG2 (insulin induced gene 2): ExTRI2; PMID 28747429
- KLF15 (KLF transcription factor 15): ExTRI2; PMID 20196782
- KLF4 (KLF transcription factor 4): ExTRI2; PMID 34093242
- KLF5 (KLF transcription factor 5): ExTRI2; PMID 20196782
- LAG3 (lymphocyte activating 3): ExTRI2; PMID 37480751
- LPA (lipoprotein(a)): ExTRI2; PMID 21818335
- LPL (lipoprotein lipase): ExTRI2; PMID 20196782
- MAGED1 (MAGE family member D1): ExTRI2; PMID 20300063
- MIF (macrophage migration inhibitory factor): ExTRI2; PMID 27925372
- MIRLET7A2 (microRNA let-7a-2): ExTRI2; PMID 21365266
- MYCN (MYCN proto-oncogene, bHLH transcription factor): ExTRI2, NTNU Curated; PMID 9121434, 8858107
- NDUFA11 (NADH:ubiquinone oxidoreductase subunit A11): ExTRI2; PMID 34639006
- NDUFS6 (NADH:ubiquinone oxidoreductase subunit S6): ExTRI2; PMID 34639006
- NFKBIA (NFKB inhibitor alpha): ExTRI2; PMID 28941206
- NR1D2 (nuclear receptor subfamily 1 group D member 2): ExTRI2, NTNU Curated; PMID 21818335
- NRIP1 (nuclear receptor interacting protein 1): ExTRI2; PMID 29673115
- PCK1 (phosphoenolpyruvate carboxykinase 1): ExTRI2; PMID 26015436
- PDK1 (pyruvate dehydrogenase kinase 1): ExTRI2; PMID 35504868
- PLG (plasminogen): ExTRI2; PMID 21818335
- PPARGC1A (PPARG coactivator 1 alpha): ExTRI2; PMID 29167529
- PRDX6 (peroxiredoxin 6): ExTRI2; PMID 16539693
- PRKCB (protein kinase C beta): ExTRI2; PMID 35504868
- RBFOX1 (RNA binding fox-1 homolog 1): ExTRI2; PMID 23697635
- SEMA7A (semaphorin 7A (JohnMiltonHagen blood group)): ExTRI2; PMID 29040410
- SPP1 (secreted phosphoprotein 1): ExTRI2; PMID 28238834
- TIA1 (TIA1 cytotoxic granule associated RNA binding protein): ExTRI2; PMID 25362032
- TLE3 (TLE family member 3, transcriptional corepressor): ExTRI2; PMID 29673115
- VLDLR (very low density lipoprotein receptor): ExTRI2; PMID 26812621
